Curated chemical-gene interactions, Comparative Toxicogenomics Database
Organism: Rattus norvegicus

Interactions in context:
- the compound inhibits the reaction [carfilzomib results in increased activity of CASP3 protein] (PMID 27785949)
- the compound inhibits the reaction [carfilzomib results in increased secretion of CKM protein] (PMID 27785949)
- the compound inhibits the reaction [carfilzomib results in increased secretion of GOT1 protein] (PMID 27785949)
- the compound inhibits the reaction [carfilzomib results in increased secretion of LDHA protein] (PMID 27785949)
- the compound inhibits the reaction [carfilzomib results in increased expression of MAPK1 mRNA] (PMID 27785949)
- the compound inhibits the reaction [carfilzomib results in increased expression of MAPK8 mRNA] (PMID 27785949)
- the compound inhibits the reaction [carfilzomib results in decreased expression of NFKBIA protein] (PMID 27785949)
- the compound inhibits the reaction [carfilzomib results in increased expression of RELA mRNA] (PMID 27785949)

Effects on cell and tissue processes:
- the compound inhibits the reaction [carfilzomib results in increased glutathione catabolic process], in Heart (PMID 27785949)

Compound: apremilast (MeSH C505730)
